SREBF2 (Homo sapiens): relations recorded in PhosphoSitePlus

SREBF2 has its phosphorylation controlled by MAPK1 [PMID 14988395, 18403372]; MAPK3 [PMID 14988395, 18403372].